Text mining of the figure suggests these Homo sapiens genes: NADK, PDHA1, PTS, PAEP, PHKA2, MAEA, EDA, PDHX, PDHA2, STH, UBR5, PDHB, DLAT, WDTC1, DLD

Caption: Five pathways in central metabolism of E. coli, glycolysis, oxidative pentose phosphate pathway (OPPP), non-oxidative pentose phosphate pathway (NOPPP), Entner-Doudoroff pathway (EDP), and tricarboxylic acid (TCA) cycle, are highlighted by light grey. Reactions disrupted in E. coli ZED are shown as grey arrow lines. PTS, glucose phosphotransferase system; Zwf, glucose-6-phosphate dehydrogenase; Gnd, 6-phosphogluconate dehydrogenase; Pgi, phosphoglucose isomerase; Edd, 6-phosphogluconate dehydrogenase; KDGP, 2-keto-3-deoxy-6-phosphogluconate; Eda, KDGP aldolase; GapA, glyceraldehyde-3-phosphate dehydrogenases; Pyk, pyruvate kinase; PDH, pyruvate dehydrogenase; MaeA/B, NAD- and NADP-dependent malic enzymes; Mdh, malate dehydrogenase; Acs, acetyl-CoA synthetase; Icd, isocitrate dehydrogenase; α-KGDH, α-ketoglutarate dehydrogenase; mTH, membrane-bound transhydrogenase; sTH, soluble transhydrogenase; NadK, NAD kinase; PEP, phosphoenolpyruvate.
Paper: Transhydrogenase Promotes the Robustness and Evolvability of E. coli Deficient in NADPH Production. Hsin-Hung Chou, et al. PLoS Genet. 2015 Feb;11(2):e1005007. PMC4340650, F1
Pathway figure: E. coli Deficient in NADPH Production
